Prdx2 (MGI:MGI:109486)
GO-CAM causal activity model. Organism: Mus musculus.

Annotated activities:
- Prdx2 acts causally upstream of or within negative regulation of extrinsic apoptotic signaling pathway in absence of ligand [direct assay: PMID 9115640]
- Prdx2 acts causally upstream of or within negative regulation of extrinsic apoptotic signaling pathway [mutant phenotype: PMID 15259009]
- Prdx2 acts causally upstream of or within negative regulation of lipopolysaccharide-mediated signaling pathway [mutant phenotype: PMID 17325201]
- Prdx2 acts causally upstream of or within respiratory burst involved in inflammatory response [mutant phenotype: PMID 17325201]
- Prdx2 acts causally upstream of or within T cell proliferation (occurs in thymus; acts on population of T cell) [mutant phenotype: PMID 15259009]
- Prdx2 acts causally upstream of or within response to lipopolysaccharide [mutant phenotype: PMID 17325201]
- Prdx2 acts causally upstream of or within regulation of hydrogen peroxide metabolic process [mutant phenotype: PMID 17325201]
- Prdx2 acts causally upstream of or within homeostasis of number of cells (occurs in thymus; acts on population of T cell) [mutant phenotype: PMID 15259009]
- Prdx2 acts causally upstream of or within negative regulation of canonical NF-kappaB signal transduction [mutant phenotype: PMID 17325201]
- Prdx2 acts causally upstream of or within hydrogen peroxide metabolic process [mutant phenotype: PMID 17325201]
- Prdx2 acts causally upstream of or within hydrogen peroxide catabolic process [mutant phenotype: PMID 15902258]
- Prdx2 acts causally upstream of or within positive regulation of MAPK cascade [mutant phenotype: PMID 17325201]
- Prdx2 acts causally upstream of or within response to oxidative stress [author statement supported by traceable reference: PMID 9115640]
- Prdx2 acts causally upstream of or within thymus development (results in development of thymus) [mutant phenotype: PMID 15259009]
- Prdx2 acts causally upstream of or within negative regulation of T cell differentiation [mutant phenotype: PMID 16290204]
- Prdx2 acts causally upstream of or within hydrogen peroxide metabolic process (occurs in thymus; occurs in T cell) [mutant phenotype: PMID 15259009]
- Prdx2 has peroxidase activity [author statement supported by traceable reference: PMID 9115640]
- Prdx2 has protein binding; input Tipin [physical interaction: PMID 17141802]
- Prdx2 has selenium binding [author statement supported by traceable reference: PMID 9792801]
- Prdx2 has thioredoxin-dependent peroxiredoxin activity [author statement supported by traceable reference: PMID 9115640, PMID 9714804]
Other statements:
- Prdx2 (located in mitochondrion) [high throughput direct assay: PMID 18614015]